MNXR160604: Poly 3 hydroxyalkanoate depolymerase Acetylthio C40

Reaction: C40 Medium chain length acetylthio Polyhydroxyalkanoate + H2O = Pre existent Polyhydroxyalkanoate granule + 3 Hydroxy 4 acetylthiobutanoic acid
Not balanced or not checked.
Compounds:
- C40 Medium chain length acetylthio Polyhydroxyalkanoate (MNXM1092045; biggM:C40atPHA)
- H2O (WATER; mnx:WATER), H2O, charge 0, SMILES [H]O[H]
- Pre existent Polyhydroxyalkanoate granule (MNXM1092425; biggM:PHAg)
- 3 Hydroxy 4 acetylthiobutanoic acid (MNXM1092433; biggM:R_3h4atba)

The same reaction in each source database:
- BiGG PHADPCT40 (Poly 3 hydroxyalkanoate depolymerase Acetylthio C40): H+ + Pre existent Polyhydroxyalkanoate granule + 3 Hydroxy 4 acetylthiobutanoic acid = H2O H2O + C40 Medium chain length acetylthio Polyhydroxyalkanoate
